Pathway figure: Albumin alters TGFB pathway gene expression
Paper: Transcriptome Profiling Reveals TGF-β Signaling Involvement in Epileptogenesis. Luisa P. Cacheaux, et al. J Neurosci. 2009 Jul 15;29(28):8927-8935. PMC2875073, F5
Candidate Homo sapiens genes, from OCR of the figure and alias matching: LTBP1, THBS1, TGFBR3, ENG, INHBA, FST, NOG, BMP4, TGFBR2, TGFBR1, SPP1, RUNX2, RUNX3, FKBP1A, BAMBI, SMAD1, SMAD5, WNT1, LEF1, JAK1, STAT3, LIF, SMAD6, MAPK9, TNF, JUN, TFE3, IFNG, STAT1, MAPK3, NFKB1, CREBBP, EGF, SKI, FOS
Candidate Mus musculus genes, from OCR of the figure and alias matching: Ltbp1, Thbs1, Tgfbr3, Eng, Inhba, Fst, Nog, Bmp4, nd, Tgfbr2, Tgfbr1, Spp1, Runx2, Runx3, Fkbp1a, Bambi, Smad1, Smad5, Wnt1, Lef1, Jak1, Stat3, Lif, Smad6, Mapk9, Tnf, Jun, Tfe3, Ifng, Stat1, Mapk3, ras, Nfkb1, Crebbp, Egf, Ski, Fos

Caption: Albumin alters TGF-β pathway gene expression. TGF-β pathway map generated with GENMAPP software illustrating significant changes (>1.5 or <−1.5-fold change) in gene expression after albumin treatment compared with TGF-β1 treatment. Yellow-labeled genes represent genes up or downregulated after albumin treatment, blue-labeled genes represent genes up or downregulated after TGF-β1 treatment, and green-labeled genes represent genes up or downregulated after both treatments. Gene pathway map created by Nurit Gal and Manny Ramirez, Copyright 2002, Gladstone Institute.
